# hsa-miR-7847-3p

Organism: Mus musculus
Source: miRTarBase
Content: experimentally tested microRNA to target interactions; genes are those of the organism named

Weak evidence from HITS-CLIP聽, PMID 24038734 (2):
Cd99, Gnl3l
